AMP biosynthesis via de novo pathway in Streptococcus thermophilus (strain CNRZ 1066)

Class: Purine metabolism

Sub-pathway: AMP from IMP
Step 1 of 2: Adenylosuccinate synthetase, gene purA (str1940), UniProt Q5LXQ5, EC 6.3.4.4
  IMP + L-aspartate + GTP = N(6)-(1,2-dicarboxyethyl)-AMP + GDP + phosphate + 2 H(+) [RHEA:15753]
  Cofactors: Mg(2+)
  Location: Cytoplasm
  Evidence for the pathway: by sequence model
